A biochemical reaction

Equation
(S)-Hydroxyhexanoyl-CoA <=> trans-Hex-2-enoyl-CoA + H2O

Compounds
* H2O (C00001, H2O)
* (S)-Hydroxyhexanoyl-CoA (C05268, C27H46N7O18P3S)
* trans-Hex-2-enoyl-CoA (C05271, C27H44N7O17P3S)

Substrate-product pairs
* (S)-Hydroxyhexanoyl-CoA / trans-Hex-2-enoyl-CoA (RC01095)

Pathways
* Fatty acid elongation (map00062)
* Fatty acid degradation (map00071)
* Metabolic pathways (map01100)
* Fatty acid metabolism (map01212)

Modules
* Fatty acid elongation in mitochondria (M00085)
* beta-Oxidation (M00087)

The reaction described above: (S)-hydroxyhexanoyl-CoA hydro-lyase
KEGG reaction R04749

Enzymes
* enoyl-CoA hydratase (EC 4.2.1.17)
* medium-chain-enoyl-CoA hydratase (EC 4.2.1.74)

Orthologs
* enoyl-CoA hydratase (paaF, echA, K01692): Arabidopsis ECHIA; E. coli paaF
* 3-hydroxyacyl-CoA dehydrogenase / enoyl-CoA hydratase / 3-hydroxybutyryl-CoA epimerase (fadJ, K01782): E. coli fadJ
* 3-hydroxyacyl-CoA dehydrogenase / enoyl-CoA hydratase / 3-hydroxybutyryl-CoA epimerase / enoyl-CoA isomerase (fadB, K01825): E. coli fadB
* enoyl-CoA hydratase (ECHS1, K07511): human ECHS1
* enoyl-CoA hydratase / 3-hydroxyacyl-CoA dehydrogenase / 3,2-trans-enoyl-CoA isomerase (EHHADH, K07514): human EHHADH
* enoyl-CoA hydratase / long-chain 3-hydroxyacyl-CoA dehydrogenase (HADHA, K07515): human HADHA
* enoyl-CoA hydratase/3-hydroxyacyl-CoA dehydrogenase (MFP2, K10527): Arabidopsis MFP2, AIM1

Cross-references
* RHEA: 30550
